One subsystem of Ankrah2021 - Genome scale metabolic model of Drosophila gut microbe Lactobacillus brevis (BioModels MODEL2002040005), a genome-scale metabolic model of Levilactobacillus brevis: 4 reactions and 6 genes.

reaction | equation | compartment | EC | gene rule | PMID
Ribonucleoside-diphosphate reductase (CDP) | CDP + Reduced thioredoxin → dCDP + H2O + Oxidized thioredoxin | cytoplasm | 1.17.4.1 | LbDm2_0491 and LbDm2_0490 and LbDm2_2078 | -
Cytidylate kinase (dCMP) | ADP + dCDP ⇌ ATP + dCMP | cytoplasm | 2.7.4.14 | LbDm2_0116 | -
DCMP deaminase | dCMP + H2O + H+ → dUMP + Ammonium | cytoplasm | 3.5.4.12 | LbDm2_2538 | -
Ribonucleoside triphosphate reductase  CTP | CTP + Reduced thioredoxin → dCTP + H2O + Oxidized thioredoxin | cytoplasm | 1.17.4.2 | LbDm2_1452 | -

Genes: LbDm2_0491, LbDm2_0490, LbDm2_2078, LbDm2_0116, LbDm2_2538, LbDm2_1452

Subsystem: Pyrimidine metabolism (deoxyribonucleotide phosphorylation)